HNRNPA1P33 (Homo sapiens): relations recorded in Comparative Toxicogenomics Database

HNRNPA1P33 is affected by N-Nitrosopyrrolidine [PMID 32234424]; O-methyleugenol [PMID 32234424]; S-(1,2-dichlorovinyl)-L-cysteine [PMID 33725128]; benzo[a]pyrene [PMID 27901495, 32234424]; cannabidiol [PMID 33244087]; chloropicrin [PMID 26352163]; tunicamycin [PMID 29453283].